Decreased, HSD17B10 expression
Key event 140, AOP-Wiki

Level of organisation: Cellular
Cell type: hepatocyte
Component: process gene expression (GO:0010467), object 3-hydroxyacyl-CoA dehydrogenase type-2 (PR:000008774), action decreased
Upstream events: Decreased, PPAR-alpha activation; Decreased, PPAR-beta activation; Decreased, PPAR-gamma activation
Downstream events: Decreased, 3-hydroxyacyl-CoA dehydrogenase type-2 activity

Part of:
- Peroxisomal Fatty Acid Beta-Oxidation Inhibition Leading to Steatosis (AOP 36, as key event)